# PIR (pirin)

Organism: Homo sapiens
Source: OmniPath curated transcription factor targets

Targets, with the resources that list them (1):
- NFKB1 (nuclear factor kappa B subunit 1): CollecTRI, TRRUST; PMID 14573596
